3-beta-hydroxyglycyrrhetinate (cpd34106) in ModelSEED biochemistry

formula C30H45O4, charge -1, mass 469.683; SMILES CC1(C)C2CC[C@]3(C)C(C(=O)C=C4[C@@H]5C[C@@](C)(C(=O)[O-])CC[C@]5(C)CC[C@]43C)[C@@]2(C)CC[C@@H]1O; InChIKey MPDGHEJMBKOTSU-VOPRYAMFSA-M

Synonyms: enoxolone; glycyrrhetin; uralenic acid

MetaCyc CPD-14483

Formed in:
- 11-deoxoglycyrrhetinate => 3-beta-hydroxyglycyrrhetinate (rxn41016)
- O2 + Reduced flavin + glycyrrhetaldehyde <=> H2O + 2 H+ + Flavin + 3-beta-hydroxyglycyrrhetinate (rxn44671)
- H2O + Glycyrrhizin <=> 1,2-beta-D-Glucuronosyl-D-glucuronate + 3-beta-hydroxyglycyrrhetinate (rxn45213, EC 3.2.1.128)
- 3 O2 + 3 Reduced flavin + 11-Oxo-beta-amyrin <=> 4 H2O + 4 H+ + 3 Flavin + 3-beta-hydroxyglycyrrhetinate (rxn45839, EC 1.14.14.115)
Consumed in:
- NADP + 3-beta-hydroxyglycyrrhetinate <=> NADPH + H+ + 3-Oxoglycyrrhetinate (rxn40771, EC 1.1.1.393)